L-cysteine biosynthesis in Dickeya dadantii (strain 3937) (Erwinia chrysanthemi (strain 3937))

Class: Amino-acid biosynthesis

Member: N-acetyl-S-(2-succino)cysteine lyase, gene Dda3937_00284, UniProt E0SKP1, EC 4.3.2.-
  N-acetyl-S-(2-succino)-L-cysteine => N-acetyl-L-cysteine + fumarate [RHEA:76543] PMID:36309089
  Evidence for the pathway: curator inference (PMID:36309089)
